Casini2022 - genome scale metabolic model (iMTD22IC) of Methanothermobacter thermautotrophicus Delta H (BioModels MODEL2211290001): Biomass Reaction
Organism: Methanothermobacter thermautotrophicus str. Delta H
8 reactions.

- 0.8182 L-Alanine + 0.4712 L-Arginine + 0.4394 L-Aspartate + 0.417 L-Asparagine + 0.1431 L-Cysteine + 0.5363 L-Glutamate + 0.3979 L-Glutamine + 0.8988 Glycine + 0.192 L-Histidine, glyoxaline-5-alanine + 0.5372 L-Isoleucine, 2-Amino-3-methylvaleric acid + 0.8065 L-Leucine + 0.5829 L-Lysine, 2,6-Diaminohexanoic acid + 0.2426 L-Methionine + 0.3391 L-Phenylalanine + 0.3685 L-Proline + 0.4517 L-Serine + 0.4574 L-Threonine + 0.0842 L-Tryptophan + 0.2674 L-Tyrosine + 0.6883 L-Valine + 39.5203 ATP + 39.5203 H2O -> Protein (biomass rxn) + 39.5203 ADP + 39.5203 Phosphate + 39.5203 Intracellular proton, H+_c in the cytosol. protein synthesis biomass rxn (DH), no gene assigned.
- 0.72 Protein (biomass rxn) + 0.012 DNA (biomass rxn) + 0.073 RNA (biomass rxn) + 0.009 Soluble Molecule Pool (biomass rxn) + 0.16 Cell Wall (biomass rxn) + 0.026 Lipid (biomass rxn) -> Biomass: total in the cytosol. sum biomass rxn (DH), no gene assigned.
- Biomass: total [cytosol] -> biomass (Extracellular) [extracellular]. biomass transport (DH), no gene assigned.
- 0.8205 dATP, 2'-Deoxyadenosine 5'-triphosphate, Deoxyadenosine 5'-triphosphate, Deoxyadenosine triphosphate + 0.8205 dTTP, Deoxythymidine triphosphate, Deoxythymidine 5'-triphosphate, TTP + 0.8042 dGTP, 2'-Deoxyguanosine 5'-triphosphate, Deoxyguanosine 5'-triphosphate, Deoxyguanosine triphosphate + 0.8042 dCTP, Deoxycytidine 5'-triphosphate, Deoxycytidine triphosphate, 2'-Deoxycytidine 5'-triphosphate + 4.4355 ATP + 4.4355 H2O -> 4.4355 ADP + 4.4355 Phosphate + 4.4355 Intracellular proton, H+_c + 3.2494 Diphosphate + DNA (biomass rxn) in the cytosol. dna synthesis biomass rxn (DH), no gene assigned.
- 1.9886 ATP + 0.6884 Cytidine triphosphate + 0.9297 Guanosine 5'-triphosphate + 0.762 UTP, Uridine 5'-triphosphate, Uridine triphosphate + 1.2615 H2O -> RNA (biomass rxn) + 1.2615 ADP + 1.2615 Phosphate + 3.1072 Diphosphate + 1.2615 Intracellular proton, H+_c in the cytosol. rna synthesis biomass rxn (DH), no gene assigned.
- 0.0308 Coenzyme F430 (oxidized) + 0.3647 Putrescine, 1,4-Butanediamine, 1,4-Diaminobutane, Tetramethylenediamine, Butane-1,4-diamine + 0.0253 coenzyme F390-A (adenosine) + 0.0249 coenzyme F390-G (guanosine) + 0.0361 oxidized coenzyme F420 (8-hydroxy-5-deazaflavin) + 0.0542 Oxidized Coenzyme F420-0 + 0.0434 Coenzyme F420-1 + 0.0816 coenzyme B, HTP + 0.0306 siroheme + 0.0177 Adenosylcobalamin-HBI + 0.0364 Coenzyme A, CoA-SH + 0.0419 NAD+ + 0.0419 NADH + 0.0375 NADP+, coenzyme II + 0.0375 NADPH + 0.1142 Biotin, Vitamin H, Coenzyme R + 0.074 RIBOFLAVIN + 0.1967 coenzyme M, 2-mercaptoethanesulfonate, 2-mercaptoethanesulphonic acid + 0.0359 5,6,7,8-Tetrahydromethanopterin, tetrahydromethanopterin, THMPT + 0.0373 Methanofuran A + 0.0708 Molybdopterin + 0.0355 FAD + 0.0656 Thiamine diphosphate, Thiamin pyrophosphate, TPP, ThPP + 0.2143 Nickel ion, Ni2+_c + 0.4713 Cobalt ion, Co2+_c + 0.4975 Iron II ion, Fe2+_c + 0.4247 Zinc cation, Zn2+_c + 1.1429 Magnesium cation, Mg2+_c + 0.6931 Calcium cation Ca2+_c + 0.7105 Potassium cation, K+_c + 0.1737 Molybdate ion, MoO42-_c + 0.1121 Tungstate, WO42-_c + 0.0321 Guanylyl molybdenum cofactor, Molybdopterin guanine dinucleotide + 0.1133 Pyridoxal 5'-phosphate (PLP) + 0.0695 S-Adenosyl-L-methionine, SAM + 0.0613 flavin mononucleotide -> Soluble Molecule Pool (biomass rxn) in the cytosol. smp synthesis biomass rxn (DH), no gene assigned.
- 0.022 2,3-O-phytanyl-sn-glycero-1-phosphoserine, saturated archaetidylserine + 0.0215 saturated archaetidylethanolamine (PE) PE-AR + 0.003 saturated archaetidylinositol, 2,3-O-phytanyl-sn-glycero-1-phospho-myo-inositol, (PI saturated) + 0.0002 2,3-di-O-phytanyl-sn-glycerol-1-phospho-3'-sn-glycerol, saturated archaetidylglycerol, gGG-AR + 0.0714 saturated dephosphorylated archaeol (sat archaeol, core archaeol), and de-CMPed (just an OH group) + 0.2645 monoglucosylarchaeol (MGA), G-AR + 0.3169 Diglucosylarchaeol (DGA), 2G-AR + 0.052 deoxyglycosyl-archaeol, deoxyG-AR + 0.0351 Caldarchaeol, dibiphytanyldiglyceroltetraether, core GDGT + 0.0294 alpha-D-glucosylcaldarchaeol, monoglucosyl-caldarchaeol, G-GDGT + 0.0273 Gentiobiosyl-caldarchaeol, 2G-GDGT + 0.0457 sn-Caldarchaeo-1-phosphoethanolamine (PE-GDGT) + 0.0062 2x sn-Caldarchaeo-1-phosphoethanolamine (PE PE-GDGT) + 0.0187 saturated archaetidylinositol and archaeol, PI-GDGT + 0.0233 saturated archaetidylinositol and Diglucosylarchaeol (DGA), 2G PI + 0.0169 monoglucosylarchaeol (MGA) and saturated archaetidylethanolamine (PE) + 0.0251 Diglucosylarchaeol (DGA) and saturated archaetidylethanolamine (PE), 2G PE (GDGT) -> Lipid (biomass rxn) in the cytosol. lipid synthesis biomass rxn (DH), no gene assigned.
- 0.5709 pseudomurein with glucosamine only -> Cell Wall (biomass rxn) in the cytosol. cell wall synthesis biomass rxn (DH), no gene assigned.